Tricarboxylic acid cycle in Nautilia profundicola (strain ATCC BAA-1463 / DSM 18972 / AmH)

Class: Carbohydrate metabolism

Sub-pathway: succinate from succinyl-CoA (ligase route)
Step 1 of 1: Succinate--CoA ligase [ADP-forming] subunit beta, gene sucC (NAMH_1231), UniProt B9L5I6, EC 6.2.1.5
  succinyl-CoA + ADP + phosphate => succinate + ATP + CoA [RHEA:17661]
  succinyl-CoA + GDP + phosphate => GTP + succinate + CoA [RHEA:22120]
  Cofactors: Mg(2+)
  Evidence for the pathway: by sequence model
